Organism: Staphylococcus aureus (strain USA300)

Sub-pathway: D-ribose 5-phosphate from beta-D-ribopyranose
Step 1 of 2: D-ribose pyranase, gene rbsD (SAUSA300_0263), UniProt Q2FK01, EC 5.4.99.62
  beta-D-ribopyranose = beta-D-ribofuranose [RHEA:25432]
  Location: Cytoplasm
  Evidence for the pathway: by sequence model

Pathway: D-ribose degradation (carbohydrate metabolism) in Staphylococcus aureus (strain USA300).
